Protein lipoylation via endogenous pathway in Prochlorococcus marinus (strain MIT 9515)

Class: Protein modification

Sub-pathway: protein N(6)-(lipoyl)lysine from octanoyl-[acyl-carrier-protein]
Step 1 of 2: Octanoyltransferase, gene lipB (P9515_04631), UniProt A2BV61, EC 2.3.1.181
  octanoyl-[ACP] + L-lysyl-[protein] = N(6)-octanoyl-L-lysyl-[protein] + holo-[ACP] + H(+) [RHEA:17665]
  Location: Cytoplasm
  Function: Catalyzes the transfer of endogenously produced octanoic acid from octanoyl-acyl-carrier-protein onto the lipoyl domains of lipoate-dependent enzymes. Lipoyl-ACP can also act as a substrate although octanoyl-ACP is likely to be the physiological substrate.
  Evidence for the pathway: by sequence model
